Caption: Small RNA regulatory modules in PTI, ETI, and hormone signal pathway. PAMPs derived from fungi or bacteria, such as chitin or peptidoglycan (PGN), are recognized by the pattern-recognition receptors (i.e. CEBiP and CERK1, or LYP4, and LYP6) to activate PTI responses including: a) activation of MAPK cascades, b) calcium influx, c) ROS burst, d) the induction of PR genes and phytoalexins genes, and e) callose deposition. The miR528-AO and miR398b-SODs modules contribute to the production of superoxide radicals (O·2−) and hydroxyl radical (OH·), and H2O2 accumulation. The modules regulating PR genes expression include miR169-NF-YA4/10/11, miR7695-Nramp6.8, miR166-EIN2, miR156-SPL14/IPA1, miR164-NAC60, miR319-TCP21, miR396-GRF8, miR1873-Os05g01790, miR167-ARF12, miR162-DCL1, and miR444-MADSs. The miR7695-Nramp6.8 and miR162-DCL1 module also participate in phytoalexins biosynthesis. The miR164-NAC60 module may be involved in callose deposition. Besides, the recognition between effectors and R proteins activates ETI that often leads to the hypersensitive response (HR). The siRNAs derived from the miniature transposons MITE1 and MITE2 regulate PigmS expression thus control the activity of PigmR; and the miR164-NAC60 module may contribute to the occurrence of HR. Hormone signal pathways differently regulate rice resistance to Magnaporthe oryzae (M. oryzae), viruses, Xanthomonas oryzae pv. oryzae (Xoo), Rhizoctonia solani (R. solani) and the planthopper (BPH). Jasmonic acid (JA) signal pathway positively regulates rice immunity against M. oryzae, viruses, Xoo, and R. solani but enhances susceptibility to BPH. Salicylic acid (SA) signal pathway positively regulates rice immunity against M. oryzae, Xoo and BPH. Ethylene (ET) signal pathway positively regulates rice immunity against M. oryzae, R. solani but enhances susceptibility to Xoo. Auxin signal pathway positively regulates rice immunity against virus and R. solani but increases susceptibility to M. oryzae and Xoo. Gibberellic acid (GA) signal pathway negatively regulates rice immunity against M. oryzae and Xoo. Four modules may block JA signal pathway to promote the infection of M. oryzae, or Xoo, including miR167-ARFs, miR396-GRFs, miR319-TCP21, and miR156-SPLs. The miR396-GRF8 module may impair SA signal pathway to promote the infestation of BPH. The miR166-EIN2 module may enhance ET signal pathway to interfere with the infection of M. oryzae. The siR109944-FBL55 module may impede auxin signal pathway to promote R. solani infection. The miR160-ARF18 and miR393-TIR1/AFB modules may act in auxin signal pathway. The miR156-IPA1/SPL7 module may enhance GA signal pathway to promote the infection of Xoo. The miR159-GAmyb module may act in GA signal pathway. Arrows indicate positive regulation, circles indicate negative regulation
Paper: Contribution of Small RNA Pathway to Interactions of Rice with Pathogens and Insect Pests. Qin Feng, et al. Rice (N Y). 2021;14:15. PMC7867673, F2
Pathway figure: Small RNA regulatory modules in PTI, ETI, and hormone signal pathway
